Organism: Pseudomonas putida (strain ATCC 47054 / DSM 6125 / CFBP 8728 / NCIMB 11950 / KT2440)

Sub-pathway: (S)-malate from fumarate
Step 1 of 1: Fumarate hydratase class II, gene fumC (PP_1755), UniProt Q88M20, EC 4.2.1.2
  (S)-malate = fumarate + H2O [RHEA:12460]
  Location: Cytoplasm
  Evidence for the pathway: by sequence model

Sub-pathway: oxaloacetate from (S)-malate (quinone route)
Step 1 of 1: Probable malate:quinone oxidoreductase 1, gene mqo1 (PP_0751), UniProt Q88PU7, EC 1.1.5.4
  (S)-malate + a quinone = a quinol + oxaloacetate [RHEA:46012]
  Cofactors: FAD
  Evidence for the pathway: by sequence model
Step 1 of 1: Probable malate:quinone oxidoreductase 2, gene mqo2 (PP_1251), UniProt Q88NF9, EC 1.1.5.4
  (S)-malate + a quinone = a quinol + oxaloacetate [RHEA:46012]
  Cofactors: FAD
  Evidence for the pathway: by sequence model
Step 1 of 1: Probable malate:quinone oxidoreductase 3, gene mqo3 (PP_2925), UniProt Q88IS4, EC 1.1.5.4
  (S)-malate + a quinone = a quinol + oxaloacetate [RHEA:46012]
  Cofactors: FAD
  Evidence for the pathway: by sequence model

Sub-pathway: succinate from succinyl-CoA (ligase route)
Step 1 of 1: Succinate--CoA ligase [ADP-forming] subunit beta, gene sucC (PP_4186), UniProt Q88FB2, EC 6.2.1.5
  succinyl-CoA + ADP + phosphate => succinate + ATP + CoA [RHEA:17661]
  succinyl-CoA + GDP + phosphate => GTP + succinate + CoA [RHEA:22120]
  Cofactors: Mg(2+)
  Function: Succinyl-CoA synthetase functions in the citric acid cycle (TCA), coupling the hydrolysis of succinyl-CoA to the synthesis of either ATP or GTP and thus represents the only step of substrate-level phosphorylation in the TCA. The beta subunit provides nucleotide specificity of the enzyme and binds the substrate succinate, while the binding sites for coenzyme A and phosphate are found in the alpha subunit.
  Evidence for the pathway: by sequence model

Pathway: tricarboxylic acid cycle (carbohydrate metabolism) in Pseudomonas putida (strain ATCC 47054 / DSM 6125 / CFBP 8728 / NCIMB 11950 / KT2440).
